nid2a (ZFIN:ZDB-GENE-030827-2)
GO-CAM causal activity model. Organism: Danio rerio.

Annotated activities:
- nid2a acts causally upstream of or within closure of optic fissure [PMID 31034836]
- nid2a acts causally upstream of or within fin regeneration [PMID 28871129]